# tumor necrosis factor (ligand) superfamily, member 13 (TNFSF13 / APRIL)
Organism: Homo sapiens

Receptors in cell-cell communication lists:
TNFRSF17 (Tumor necrosis factor receptor superfamily member 17): listed by Kirouac 2010